hsa-miR-5003-3p
Homo sapiens, miRTarBase

Content: experimentally tested microRNA to target interactions; genes are those of the organism named

Weak evidence from HITS-CLIP, PMID 19536157 (14):
ABCD2 FSTL3 IL20RB LRP10 MAML1 MYLK3 NEUROD1 RBM41 RWDD2A SETD1A SPA17 WRN ZNF207 ZNF292

Weak evidence from HITS-CLIP, PMID 21572407 (1):
MRPS10

Weak evidence from HITS-CLIP, PMID 23313552 (5):
CALU HBS1L L1CAM PDS5A SARAF

Weak evidence from HITS-CLIP, PMID 23824327 (46):
AGO3 ARIH1 ARPC1B C19orf44 C8orf44-SGK3 CD300LD-AS1 COG6 CYB5R3 ENPP5 GALM GLIPR1L2 HAS2 HHIPL1 HSPD1 IGF2 INO80D KCNK5 KLHL28 LACC1 MAGEB4 MAP3K9 NLGN4X NUDT21 PELI3 PLEKHM3
QNG1 RAB17 RNF150 SAR1A SEC63 SGK3 TAS2R30 TEX9 TGIF1 THAP1 TIPRL TM4SF20 TMEM87B TNFSF15 TTC38 USP37 VCAN WASF2 ZBTB38 ZNF554 ZNF610

Weak evidence from HITS-CLIP, PMID 24906430 (1):
SYT17

Weak evidence from HITS-CLIP, PMID 27418678 (7):
PPM1N, GLB1L, EBF1, SLITRK4, ZNF268, NAV1, CYFIP2

Weak evidence from PAR-CLIP, HITS-CLIP, PMID 21572407 (2):
SPRY1, STRN3

Weak evidence from PAR-CLIP, PMID 20371350 (6):
- ZBTB43 (zinc finger and BTB domain containing 43)
- CBX2 (chromobox 2)
- H3-3B (H3.3 histone B)
- CLEC2D (C-type lectin domain family 2 member D)
- COX6A1 (cytochrome c oxidase subunit 6A1)
- COX6A1P2 (COX6A1 pseudogene 2)

Weak evidence from PAR-CLIP, PMID 21572407 (15):
ASF1A, GPC4, LIFR, LIN7C, MRFAP1, NWD1, OSBPL1A, PDCD4, PITPNC1, RAP2C, RPS6KA5, SKIL, TPRKB, USP28, WDR26

Weak evidence from PAR-CLIP, PMID 22012620 (8):
CCDC25, JRKL, KCNJ8, MTARC1, NONO, SHCBP1, SMU1, TMEM41B

Weak evidence from PAR-CLIP, PMID 22100165 (6):
JAG1, PTGER3, UBE2D3, DOCK8-AS1, TSSK6, IKBIP

Weak evidence from PAR-CLIP, PMID 22291592 (1):
- GABRB1 (gamma-aminobutyric acid type A receptor subunit beta1)

Weak evidence from PAR-CLIP, PMID 23446348 (13):
CCNB1IP1, CLVS2, CNOT2, CREBZF, FEM1B, FEM1C, KCNN3, LRRC55, PAGR1, PARD6B, RPS7, ZFHX4, ZNF579

Weak evidence from PAR-CLIP, PMID 23592263 (8):
- TGOLN2 (trans-golgi network protein 2)
- SLC16A1 (solute carrier family 16 member 1)
- ADORA2B (adenosine A2b receptor)
- FGF2 (fibroblast growth factor 2)
- ANKEF1 (ankyrin repeat and EF-hand domain containing 1)
- PDZD8 (PDZ domain containing 8)
- SNRNP27 (small nuclear ribonucleoprotein U4/U6.U5 subunit 27)
- G2E3 (G2/M-phase specific E3 ubiquitin protein ligase)

Weak evidence from PAR-CLIP, PMID 24398324 (2):
CSNK1G3, CDCA4

Weak evidence from PAR-CLIP, PMID 26701625 (2):
- H3-5 (H3.5 histone)
- HMGA2 (high mobility group AT-hook 2)

Weak evidence from PAR-CLIP, PMID 27292025 (2):
BCL2L11 RHOF
